gamma-Coniceine + NADPH + H+ <=> Coniine + NADP+
KEGG reaction R08510

## Equation
gamma-Coniceine + NADPH + H+ <=> Coniine + NADP+

## Compounds
  NADPH (C00005, C21H30N7O17P3)
  NADP+ (C00006, C21H29N7O17P3)
  H+ (C00080, H)
  Coniine (C06523, C8H17N)
  gamma-Coniceine (C10138, C8H15N)

## Substrate-product pairs
  NADPH / NADP+ (RC00001)
  Coniine / gamma-Coniceine (RC02220)

## Enzymes
  (EC 1.5.1.-)
